A drug group

[Class]
* Antineoplastic
* DG03138  CDK inhibitor
* Anti-inflammatory
* DG01985  Disease modifying anti-rheumatic drug (DMARD)
* DG02020  JAK inhibitor

The drug group described above: Zotiraciclib
KEGG drug group DG03058

[Members]
* D11599  Zotiraciclib (USAN)
* D11600  Zotiraciclib citrate (USAN)
